A pathway in Homo sapiens.

How the pathway is wired:
- MAL (TIRAP):TRAM (TRAM1):TLR4:TIRAP complex leads to MYD88:IRAK1:IRAK4 complex
- MAL (TIRAP):TRAM (TRAM1):TLR4:TIRAP complex leads to TRIF (TICAM1)
- MYD88:IRAK1:IRAK4 complex leads to TRAF6
- TRAF6 leads to TAB1:TAK1 (MAP3K7):TAB2 complex
- TAB1:TAK1 (MAP3K7):TAB2 complex leads to NEMO (IKBKG):CHUK:IKBKB complex
- TAB1:TAK1 (MAP3K7):TAB2 complex leads to MAP kinases
- NEMO (IKBKG):CHUK:IKBKB complex leads to IkBa (NFKBIA):NFKB1 complex
- MAP kinases leads to DNA (NFKB1)
- DNA (NFKB1) -> (IRAK3, SHIP1 (INPP5D)) (transcription/translation)
- DNA (NFKB1) -> (IL6, TNF) (transcription/translation)
- (IRAK3, SHIP1 (INPP5D)) inhibits MYD88:IRAK1:IRAK4 complex
- TRIF (TICAM1) leads to TRAF6
- TRIF (TICAM1) leads to NAP1 (CXCL8):IKBKE:TBK1:TRAF3 complex
- TRIF (TICAM1) leads to RIP1 (RIPK1)
- NAP1 (CXCL8):IKBKE:TBK1:TRAF3 complex leads to IRF7
- NAP1 (CXCL8):IKBKE:TBK1:TRAF3 complex leads to IRF3
- IRF7 leads to IRF7 [nucleus]
- IRF3 leads to IRF3 [nucleus]
- NFKB1 leads to NFKB1 [nucleus]
- DNA (IRF3, IRF7) -> IFNB (IFNB1) (transcription/translation)

Members (28): TICAM1, RIPK1, CXCL8, TIRAP, IRAK3, IKBKE, IL6, TRAM1, IRF3, TAB1, TLR4, IKBKG, TBK1, TNF, MYD88, IFNB1, CHUK, INPP5D, MAP3K7, TAB2, IKBKB, NFKBIA, IRAK1, IRAK4, NFKB1, TRAF3, TRAF6, IRF7

Pathway name: TLR4 signaling and tolerance
Organism: Homo sapiens. WikiPathways WP3851.
Classified as: regulatory pathway; neurological disorder pathway

Toll-like receptors (TLRs) are used by mammals to recognize pathogen-associated molecules such as cell wall components. TLR4 activation inhibits a cell's ability to produce TNFa. TLR4 deals with MyD88 independent and dependent pathways.  Due to LPS-tolerant cells, inhibitors of the MyD88 dependent pathway are increased. TLRs are important in immune responses to cancers, and protecting brain tissue from injury. 

This pathway is based on the figure 2 of "Toll-like Receptors: Novel Pharmacological Targets for the Treatment of Neurological Diseases" and figure 2 of "Toll-like receptor and its roles in myocardial ischemic/reperfusion injury" (see bibliography).

Proteins on this pathway have targeted assays available via the CPTAC Assay Portal.

Diagram labels: Legend; Nucleus; MyD88-dependent; MyD88-independent
Notes on components:
- IRAK3: "IRAK-M" originally
- IKBKE: "Ikki" originally
- TRAM (TRAM1): TRAM not specified
- CHUK: "IKKa" originally
- IKBKB: "IKKb" originally
- NFKB1: NFKB not specified
References:
- Marsh BJ et al. (2008) Toll-like receptors: novel pharmacological targets for the treatment of neurological diseases. Curr Opin Pharmacol. PMID 17974478
- Fang Y et al. (2011) Toll-like receptor and its roles in myocardial ischemic/reperfusion injury. Med Sci Monit. PMID 21455117